ZNF714: pathway-derived functional interactions
Reactome functional interaction network. Organism: Homo sapiens.

- ZNF714 is acted on by [expression control] NFYB.